mtt, mangetout (Drosophila melanogaster)
========================================

Lipid-related gene in the LIPID MAPS Proteome Database (LMP009034). Gene ID 35832. UniProt A1Z7F6, B7YZT0, A1Z7F4.

Synonyms: anon-WO0170980.4; anon-WO0170980.5; CG18447; CG30361; CG8692; Dmel\CG30361; DmGluBR; DmGluRB; DmXR; Glu-RB; GluRB; mXr
Map Location: 44D1-44D2
Reactome pathways: Class C/3 (Metabotropic glutamate/pheromone receptors); GPCR ligand binding; Signaling by GPCR; Signal Transduction
GO function: G-protein coupled receptor activity (IDA)
GO process: adult feeding behavior (IMP); phospholipase C-activating G-protein coupled receptor signaling pathway (IDA); regulation of synaptic transmission, glutamatergic (IBA); response to insecticide (IDA)
GO component: dendrite (IDA); integral component of membrane (ISS); integral component of plasma membrane (IDA)
Domains: ANF_lig-bd_rcpt; GPCR_3; GPCR_3_9-Cys_dom; GPCR_3_C; GPCR_3_CS; GPCR_3_mtglu_rcpt; Peripla_BP_I